Target: NMBR
Organism: Homo sapiens
Identifier: P28336
Protein name: Neuromedin-B receptor

Regulation collected from pathway and interaction resources:
1. NMB (Neuromedin-B) activates NMBR [CellChatDB, CellPhoneDB, CellTalkDB, Fantom5, Guide2Pharma, HINT, HPMR, HPRD, ICELLNET, Ramilowski2015, SIGNOR, STRING, Wang, connectomeDB2020, iTALK, scConnect; PMID 10544247, 10454496, 15169928, 7838118, 8253343, 8392057, 18055507, 21729729, 25976083, 1655761, 11313903]
2. GRP (Gastrin-releasing peptide) acts on NMBR [CellChatDB, CellPhoneDB, CellTalkDB, EMBRACE, Fantom5, ICELLNET, Ramilowski2015, STRING, connectomeDB2020, iTALK; PMID 25209280, 29133874, 10545285]

Intercellular roles and location: cell surface, extracellular, intracellular, plasma membrane, plasma membrane transmembrane, receptor, transmembrane